Regulon: yybP-ykoY regulon
Species: Pseudomonas putida KT2440
Database: RegPrecise 3
Regulator family: RF00080
Regulog: yybP-ykoY - Pseudomonadaceae
Regulator type: RNA regulatory element
Size: 1 genes in 1 operons
Method: comparative genomics reconstruction; positions are relative to the first gene's start codon

Regulated operons:
Operon COG2119
  Element: CCGCACCGTCCTAGG... at -229 (score 41.8)
  COG2119 (PP0760): Probable transmembrane protein
